N-Acetyl-beta-muramate 6-phosphate (cpd21016) in ModelSEED biochemistry

formula C11H17NO11P, charge -3, mass 373.0; SMILES CC(=O)N[C@@H]1[C@@H](O[C@H](C)C(=O)[O-])[C@H](O)[C@@H](COP(=O)([O-])[O-])O[C@H]1O; InChIKey NMEMTQKUEVNSPV-YVNCZSHWSA-K

Synonyms: 2-acetamido-3-O-[(1R)-1-carboxylatoethyl]-2-deoxy-6-O-phosphonato-beta-D-glucopyranose; 2-acetamido-3-O-[(1R)-1-carboxylatoethyl]-2-deoxy-beta-D-glucopyranose 6-phosphate; N-acetyl-D-muramate 6-phosphate; MurNAc-6-P; N-acetyl-beta-D-muramate 6-phosphate

KEGG C19770; MetaCyc CPD0-881; ChEBI 58721

Formed in:
- N-Acetylmuramate + Protein N-pros-phosphohistidine <=> Protein histidine + N-Acetyl-beta-muramate 6-phosphate (rxn15746, EC 2.7.1.69)
- H2O + ATP + 1,6-Anhydro-N-acetyl-beta-muramate <=> ADP + H+ + N-Acetyl-beta-muramate 6-phosphate (rxn16484, EC 2.7.1.170)
- Phosphoenolpyruvate [inside] + N-Acetylmuramate [outside] => Pyruvate [inside] + N-Acetyl-beta-muramate 6-phosphate [inside] (rxn25991)
- H+ [inside] + N-Acetylmuramate [outside] + PTSH-PHOSPHORYLATED [inside] <=> N-Acetyl-beta-muramate 6-phosphate [inside] + Protein-Histidines [inside] (rxn41138, EC 2.7.1.192)
- (2R)-2-{[(2R,3R,4R,5S,6R)-3-acetamido-2,5-dihydroxy-6-(hydroxymethyl)oxan-4-yl]oxy}propanoate [outside] + N(pros)-phospho-L-histidyl-[protein] [inside] <=> N-Acetyl-beta-muramate 6-phosphate [inside] + L-histidyl-[protein] [inside] (rxn50185)
Consumed in:
- H2O + N-Acetyl-beta-muramate 6-phosphate <=> D-Lactate + N-Acetyl-D-glucosamine 6-phosphate (rxn15745, EC 4.2.1.126)
- N-Acetyl-beta-muramate 6-phosphate + G7262-MONOMER <=> CPLX0-7746 (rxn28726)
- N-Acetyl-beta-muramate 6-phosphate + CPLX0-7745 <=> CPLX0-8054 (rxn28743)
- H2O + N-Acetyl-beta-muramate 6-phosphate => Phosphate + N-Acetylmuramate (rxn43974, EC 3.1.3.105)
- H2O + N-Acetyl-beta-muramate 6-phosphate <=> D-Lactate + N-acetyl-beta-D-glucosamine 6-phosphate (rxn49652)